Regulon: ArgR regulon
Species: Streptococcus mitis B6
Database: RegPrecise 3
Biological process: Arginine biosynthesis; Arginine degradation
Effector: Arginine
Regulator family: ArgR
Regulator locus tag: smi_1000, smi_0151, smi_1018
Regulog: ArgR - Streptococcaceae
Regulator type: Transcription factor
Regulation mode: repressor, activator
Size: 8 genes in 5 operons
Method: comparative genomics reconstruction; positions are relative to the first gene's start codon

Regulated operons:
Operon argR1
  Site: TAGTTATAAATATGCATA at -30 (score 4.4)
  argR1 (smi_0151): Arginine metabolism transcriptional regulator ArgR, ArgR family
Operon argS
  Site: ATTTTATAACTATATTAT at -105 (score 4.2)
  argS (smi_0150): Arginyl-tRNA synthetase (EC 6.1.1.19)
Operon artP-argG-argH
  Sites: ATTGAAAAATTTTTCAAT at -93 (score 4.5); AAAGAATAAACATAAAGG at -28 (score 4.1)
  artP (smi_1969): Arginine ABC transporter, substrate-binding protein
  argG (smi_1968): Argininosuccinate synthase (EC 6.3.4.5)
  argH (smi_1967): Argininosuccinate lyase (EC 4.3.2.1)
Operon artQ-artM
  Site: ATGTTATAATCATACAGT at -45 (score 4)
  artQ (smi_0867): Arginine ABC transporter, permease protein
  artM (smi_0868): Arginine ABC transporter, ATP-binding protein
Operon aapA
  Site: ATTTTATAAATATTCACA at -71 (score 4.9)
  aapA (smi_1144): Predicted amino acid permease
